1-O-hexadecyl-2-acetyl-sn-glycerol + hexadecanoyl-CoA = 1-O-hexadecyl-2-acetyl-3-hexadecanoyl-sn-glycerol + CoA
Rhea reaction RHEA:41035

Participants:
- 1-O-hexadecyl-2-acetyl-sn-glycerol [1-O-palmityl-2-acetyl-sn-glycerol]: CHEBI:75936; formula C21H42O4, charge 0; SMILES CCCCCCCCCCCCCCCCOC[C@H](CO)OC(C)=O
- hexadecanoyl-CoA [palmitoyl-CoA(4−)]: CHEBI:57379; formula C37H62N7O17P3S, charge -4; SMILES CCCCCCCCCCCCCCCC(=O)SCCNC(=O)CCNC(=O)[C@H](O)C(C)(C)COP(=O)([O-])OP(=O)([O-])OC[C@H]1O[C@@H](n2cnc3c(N)ncnc32)[C@H](O)[C@@H]1OP(=O)([O-])[O-]
- 1-O-hexadecyl-2-acetyl-3-hexadecanoyl-sn-glycerol [1-palmityl-2-acetyl-3-palmitoyl-sn-glycerol]: CHEBI:77680; formula C37H72O5, charge 0; SMILES CCCCCCCCCCCCCCCCOC[C@H](COC(=O)CCCCCCCCCCCCCCC)OC(C)=O
- CoA [coenzyme A(4−)]: CHEBI:57287; formula C21H32N7O16P3S, charge -4; SMILES CC(C)(COP(=O)([O-])OP(=O)([O-])OC[C@H]1O[C@@H](n2cnc3c(N)ncnc32)[C@H](O)[C@@H]1OP(=O)([O-])[O-])[C@@H](O)C(=O)NCCC(=O)NCCS
Reaction SMILES (left to right): CCCCCCCCCCCCCCCCOC[C@H](CO)OC(C)=O.CCCCCCCCCCCCCCCC(=O)SCCNC(=O)CCNC(=O)[C@H](O)C(C)(C)COP(=O)([O-])OP(=O)([O-])OC[C@H]1O[C@@H](N2C=NC3=C2N=CN=C3N)[C@H](O)[C@@H]1OP(=O)([O-])[O-]>>CCCCCCCCCCCCCCCCOC[C@H](COC(=O)CCCCCCCCCCCCCCC)OC(C)=O.CC(C)(COP(=O)([O-])OP(=O)([O-])OC[C@H]1O[C@@H](N2C=NC3=C2N=CN=C3N)[C@H](O)[C@@H]1OP(=O)([O-])[O-])[C@@H](O)C(=O)NCCC(=O)NCCS
Status: approved, chemically balanced.

Literature: PMID:3422635
